MNXR129562: omega-amidase

Reaction: 2-methylbutanedioic acid + H2O = 2 H(+) + succinate + methanol
Mass and charge balanced.
EC numbers: 3.5.1.3 (omega-amidase)

The same reaction in each source database:
- SABIO-RK 10255: H2O + Methylsuccinate = Methanol + Succinate
